Candidate Homo sapiens genes, from OCR of the figure and alias matching: STIM2, STIM1, PLN, CRTC2

Caption: Therapeutic modulation of the SERCA–PLN–DWORF axis in cardiac and hepatic Ca2⁺ Homeostasis. This schematic illustration summarizes major therapeutic strategies targeting the PLN–SERCA–DWORF regulatory network and Ca2⁺ signaling pathways. In the heart, β-adrenergic activation increases cAMP and PKA-mediated phosphorylation of PLN (Ser1⁶/Thr1⁷), relieving its inhibition on SERCA2a and promoting Ca2⁺ reuptake. In PLN-R14del cardiomyopathy, mutant PLN resists phosphorylation and forms toxic oligomers; ASO or CRISPR/Cas9 approaches silence or correct the mutant allele, while AAV-DWORF gene delivery restores SERCA2a function by competitively displacing PLN. Additional interventions include istaroxime (direct SERCA2a activator) and AAV1-SERCA2a therapy, both improving contractile Ca2⁺ cycling. Rycal compounds stabilize RyR to prevent SR Ca2⁺ leak, and CaMKII inhibitors protect against hyperphosphorylation-induced dysfunction. In the liver, SERCA2b supports ER Ca2⁺ homeostasis and can be therapeutically enhanced by CDN1163, atractylenolide II (via FXR activation), or AAV-SERCA2b expression. Restoration of ER Ca2⁺ levels alleviates stress signaling and preserves mitochondrial–ER coupling. Pharmacologic SOCE inhibitors targeting STIM1/ORAI further prevent cytosolic Ca2⁺ overload. Downstream, Ca2⁺-activated calcineurin (CnA) and CaMK pathways modulate transcriptional regulators CRTC2 and FOXO, linking Ca2⁺ homeostasis to metabolic and stress adaptation. Together, these interventions underscore the therapeutic potential of SERCA activation, PLN inhibition, and DWORF augmentation as convergent strategies to normalize intracellular Ca2⁺ cycling in cardiac and hepatic diseases
Paper: The SERCA–PLN–DWORF axis in cardiometabolic disease: mechanisms and therapeutic perspectives. Ok-Hee Kim, et al. Cardiovasc Diabetol. 2026;25(NA). PMC12814605, F5
Pathway figure: Therapeutic modulation of the SERCA–PLN–DWORF axis in cardiac and hepatic Ca2⁺ Homeostasis
